T-box(Thr) regulon
Bacillus halodurans C-125, RegPrecise 3

Biological process: Amino acid metabolism
Effector: Thr-tRNA
Regulator family: RF00230
Regulog: T-box(Thr) - Bacillales
Regulator type: RNA regulatory element
Size: 1 genes in 1 operons
Method: comparative genomics reconstruction; positions are relative to the first gene's start codon

Regulated operons:
- thrS. Element: TTAAATGGTTATGAT... at -304 (score 108.4). Genes: thrS (BH3141): Threonyl-tRNA synthetase (EC 6.1.1.3).
